IMP biosynthesis via de novo pathway in Acinetobacter baumannii (strain ATCC 17978 / DSM 105126 / CIP 53.77 / LMG 1025 / NCDC KC755 / 5377)

Class: Purine metabolism

Sub-pathway: 5-amino-1-(5-phospho-D-ribosyl)imidazole-4-carboxamide from 5-amino-1-(5-phospho-D-ribosyl)imidazole-4-carboxylate
Step 1 of 2: Phosphoribosylaminoimidazole-succinocarboxamide synthase, gene purC (A1S_3425), UniProt A3MA70, EC 6.3.2.6
  5-amino-1-(5-phospho-D-ribosyl)imidazole-4-carboxylate + L-aspartate + ATP = (2S)-2-[5-amino-1-(5-phospho-beta-D-ribosyl)imidazole-4-carboxamido]succinate + ADP + phosphate + 2 H(+) [RHEA:22628]
  Evidence for the pathway: by sequence model

Sub-pathway: N(2)-formyl-N(1)-(5-phospho-D-ribosyl)glycinamide from N(1)-(5-phospho-D-ribosyl)glycinamide (formate route)
Step 1 of 1: Formate-dependent phosphoribosylglycinamide formyltransferase, gene purT (A1S_1475), UniProt A3M4Q9, EC 6.3.1.21
  N(1)-(5-phospho-beta-D-ribosyl)glycinamide + formate + ATP => N(2)-formyl-N(1)-(5-phospho-beta-D-ribosyl)glycinamide + ADP + phosphate + H(+) [RHEA:24829]
  Function: Involved in the de novo purine biosynthesis. Catalyzes the transfer of formate to 5-phospho-ribosyl-glycinamide (GAR), producing 5-phospho-ribosyl-N-formylglycinamide (FGAR). Formate is provided by PurU via hydrolysis of 10-formyl-tetrahydrofolate.
  Evidence for the pathway: by sequence model

Sub-pathway: 5-amino-1-(5-phospho-D-ribosyl)imidazole from N(2)-formyl-N(1)-(5-phospho-D-ribosyl)glycinamide
Step 2 of 2: Phosphoribosylformylglycinamidine cyclo-ligase, gene purM (A1S_2605), UniProt A3M7X8, EC 6.3.3.1
  2-formamido-N(1)-(5-O-phospho-beta-D-ribosyl)acetamidine + ATP = 5-amino-1-(5-phospho-beta-D-ribosyl)imidazole + ADP + phosphate + H(+) [RHEA:23032]
  Location: Cytoplasm
  Evidence for the pathway: by sequence model
